A biochemical reaction

Equation:
Homogentisate + Oxygen <=> 4-Maleylacetoacetate

Compounds:
Oxygen (C00007, O2)
Homogentisate (C00544, C8H8O4)
4-Maleylacetoacetate (C01036, C8H8O6)

Substrate-product pairs:
Homogentisate / 4-Maleylacetoacetate (RC00737)

Pathways:
Tyrosine metabolism (map00350)
Styrene degradation (map00643)
Metabolic pathways (map01100)
Microbial metabolism in diverse environments (map01120)

Modules:
Tyrosine degradation, tyrosine => homogentisate (M00044)

Name of this reaction: Homogentisate:oxygen 1,2-oxidoreductase (decyclizing)
KEGG reaction R02519

Enzymes:
1.99.2.6 Transferred to (EC 1.13.11.5)

Orthologs:
homogentisate 1,2-dioxygenase (HGD, hmgA, K00451): human HGD; Arabidopsis HGO

Cross-references:
RHEA: 15452
